Pathway figure: Active Canonical Wnt/Beta-Catenin Signaling Pathway
Paper: Advances in Regenerative Dentistry: A Systematic Review of Harnessing Wnt/β-Catenin in Dentin-Pulp Regeneration. Mariam Amir, et al. Cells. 2024 Jul;13(13). PMC11240772, F1
Candidate Homo sapiens genes, from OCR of the figure and alias matching: LRP5, LRP6, APC, CTNNB1

Caption: Active Canonical Wnt/β-Catenin Signaling Pathway. Wnt signal triggers Frizzled protein and activates LRP 5/6, Dishevelled (Dvl), Glycogen Synthase Kinase 3β (GSK), Casein kinase 1 (CK1), adenomatous polyposis coli (APC)
